Organisms with evidence: Thauera aromatica, Aromatoleum evansii, Allostigmatella aurantiaca Sg a15, Pseudomonas aeruginosa PAO1
Source: MetaCyc
The source copy stores no step order; order and directions below are inferred from shared metabolites.

Reactions in order:
1. anthranilate + coenzyme A + ATP => anthraniloyl-CoA + AMP + diphosphate (EC 6.2.1.32)
   enzyme: aminobenzoate-CoA ligase, gene not recorded (protein anaerobic aminobenzoate-CoA ligase)
   enzyme: 2-aminobenzoate-CoA ligase [Thauera aromatica], encoded by bcla (Q8GQN9)
   enzyme: aminobenzoate-CoA ligase [Azoarcus evansii], encoded by bzda (Q8VUF1)
   enzyme: 2-aminobenzoate-CoA ligase [Azoarcus evansii], encoded by abmG1 (Q93FC0), abmG2 (Q93FB2)
   enzyme: anthranilate-CoA ligase [Allostigmatella aurantiaca Sg a15], encoded by auaEII (F3Y661); cofactors: Mg2+
   enzyme: anthranilate-CoA ligase, encoded by rauF (S6BVH5)
   enzyme: anthranilate-coenzyme A ligase [Pseudomonas aeruginosa], encoded by pqsA (PA0996)
2. anthraniloyl-CoA + 2 malonyl-CoA + 2 H+ => 2-methyl-4-hydroxyquinoline + 3 coenzyme A + 3 CO2 (EC 2.3.1.-)
   enzyme: 4-hydroxy-2-methylquinoline synthase [Allostigmatella aurantiaca Sg a15], encoded by auaE (A4F5C4) + auaD (A4F5C3) + auaC (A4F5C2) + auaB (A4F5C1)
   enzyme: 4-hydroxy-2-methylquinoline synthase, encoded by rauE (S6B1Y7) + rauD (S6ANZ6) + rauC (S6B6L9)
3. (2E,6E)-farnesyl diphosphate + 2-methyl-4-hydroxyquinoline => aurachin D + diphosphate (EC 2.5.1.-)
   enzyme: 2-methyl-4-hydroxy-quinoline farnesyltransferase, encoded by rauB (S6AU36)
   enzyme: 2-methyl-4-hydroxyquinoline farnesyltransferase [Allostigmatella aurantiaca Sg a15], encoded by auaA (A4F5C0); cofactors: Mg2+; located in membrane
4. aurachin D + oxygen + NADPH + H+ => 9'-hydroxy-aurachin D + H2O + NADP+ (EC 1.14.13.-)
   no enzyme is linked to this step in the database
5. 9'-hydroxy-aurachin D + oxygen + NADPH + H+ => aurachin RE + NADP+ + H2O (EC 1.14.13.-)
   enzyme: 9'-hydroxy-aurachin D monooxygenase, encoded by rauA (S6BVH1)

Genes (17): bcla, bzda, abmG1, auaEII, abmG2, rauF, pqsA, auaE, auaD, auaC, auaB, rauE, rauD, rauC, rauB, auaA, rauA

The pathway described above is: aurachin RE biosynthesis

Identifier: PWY-7405
Pathway class: Aurachin Biosynthesis
Expected taxonomic range: Bacteria
